Regulon: HAL9 regulon
Organism: Candida glabrata CBS138
Source: YEASTRACT+
Targets: 305 genes: 0 with DNA binding evidence, 305 with expression evidence, 0 with both
Sign: positive means that the factor raises the gene's expression
Systematic name: CAGL0I07755g

RNA-seq - wt vs TF mutant (indirect evidence; PMID 26347728). Strain CBS138. Condition: Control. Genes regulated, sign not stated (1):
CAGL0I01628g

RNA-seq - wt vs TF mutant (indirect evidence; PMID 26347728). Strain CBS138. Condition: Low pH. Genes negatively regulated (35):
ADH6, CAGL0D00924g, CAGL0D04488g, ZCF15, CAGL0G02607g, CAGL0G04015g, IPT1, CAGL0G05962g, CAGL0G08085g, CAGL0H05335g, CAGL0I04224g, SUT1, CAGL0J04972g, CAGL0J09108g, CAGL0J09834g, CAGL0J11506g, CAGL0K03223g, CAGL0K03355g, CAGL0K05995g, CAGL0K12892g, CAGL0L01831g, CAGL0L10604g, CAGL0L11902g, CAGL0M01100g, CAGL0M01870g,
CAGL0M12012g, CAGL0M13255g, CAGL0M13981g, EPA23, EPA3, FOL3, OPI1, OPI3, RCN2, SSK2

RNA-seq - wt vs TF mutant (indirect evidence; PMID 26347728). Strain CBS138. Condition: Control. Genes positively regulated (133):
AED2, AMT1, ATG17, CKB1, CAGL0A04499g, PBN1, TMN2, CAGL0B02167g, CAGL0B02651g, CAGL0B02673g, CAGL0B03311g, CAGL0B04961g, CAGL0C01397g, CAGL0C05489g, CAGL0D00242g, CAGL0D02772g, CAGL0D04312g, CAGL0D04620g, CAGL0D06512g, CAGL0E04290g, CAGL0E04422g, CAGL0E04510g, CAGL0E04576g, CAGL0E05874g, CAGL0F02277g,
CAGL0F02343g, CAGL0F02695g, CAGL0F03113g, CAGL0F07777g, CAGL0F08173g, CAGL0F08569g, CAGL0G02233g, CAGL0G02563g, CAGL0G02651g, CAGL0G02827g, CAGL0G05357g, CAGL0G05610g, CAGL0G06358g, CAGL0G07403g, CAGL0G07843g, CAGL0G10021g, CAGL0G10065g, GCN2, CAGL0H01573g, CAGL0H03003g, CAGL0H03179g, CAGL0H03421g, CIT1, CAGL0H05005g, FLR2,
CAGL0H06259g, CAGL0H06523g, CAGL0H07139g, CAGL0H07601g, CAGL0H10494g, CAGL0I04400g, CAGL0I04620g, ATP3, CAGL0I04906g, HAL9, CAGL0I07865g, CAGL0I09988g, CAGL0I10472g, CAGL0J00451g, CAGL0J02068g, CAGL0J03256g, CAGL0J04224g, CAGL0J04488g, CAGL0J04620g, CAGL0J05764g, CAGL0J07150g, CAGL0J07920g, CAGL0J07980g, CAGL0J08294g, CAGL0J08800g,
CAGL0J10516g, CAGL0J11638g, CAGL0K00231g, SER2, CAGL0K01309g, CAGL0K02937g, CAGL0K03619g, CAGL0K03971g, CAGL0K03993g, CAGL0K05225g, CAGL0K05687g, CAGL0K06237g, CAGL0K06303g, CAGL0K06325g, CAGL0K07139g, CAGL0K08404g, CAGL0K10076g, CAGL0K10824g, CAGL0K10846g, CAGL0K11770g, CAGL0K12672g, CAGL0L00385g, CAGL0L01309g, CAGL0L02717g, CAGL0L02783g,
GWT1, CAGL0L03674g, CAGL0L05962g, CAGL0L06204g, CAGL0L09042g, CAGL0L10692g, CAGL0L12188g, CAGL0L12826g, CAGL0M00352g, CAGL0M01100g, CAGL0M03289g, CAGL0M04279g, CAGL0M05247g, CAGL0M06325g, CAGL0M08756g, CAGL0M09020g, CAGL0M12100g, EPA12, EPA6, ERG4, GAL11B, GAS4, GCY1, HSP31, HXT5,
IRC5, MTD1, PEX8, RCN1, SEC28, SSA3, YKU70, YOR1

RNA-seq - wt vs TF mutant (indirect evidence; PMID 26347728). Strain CBS138. Condition: Low pH. Genes positively regulated (103):
ARG1, AUS1, AWP2, CAGL0A00979g, CAGL0A01221g, CAGL0A03080g, HMX1, CAGL0B00242g, CAGL0B01012g, CAGL0B04125g, CAGL0C00737g, CAGL0C01397g, ARB1, CAGL0C03245g, CAGL0D00484g, CAGL0D01606g, CAGL0D03630g, CAGL0D04394g, CAGL0E00517g, CAGL0E00979g, CAGL0E01529g, CAGL0E02255g, CAGL0E02673g, CAGL0E03245g, CAGL0E03289g,
CAGL0E03762g, CAGL0F00715g, CAGL0F03927g, CAGL0F06809g, CAGL0G01386g, CAGL0G01848g, CAGL0G01991g, CAGL0G03905g, CAGL0G05874g, CAGL0G06248g, CAGL0G06468g, CAGL0G07975g, CAGL0G08778g, CAGL0H00528g, CAGL0H01177g, CAGL0H02519g, YCP4, CAGL0H06523g, CAGL0H07051g, CAGL0I00748g, CAGL0I01342g, CAGL0I01826g, CAGL0I03366g, CAGL0I03586g, PRS2,
CAGL0I06490g, HAL9, CAGL0I07931g, CAGL0I09350g, CAGL0I09592g, CAGL0J00451g, CAGL0J00473g, CAGL0J01848g, CAGL0J02222g, CAGL0J04994g, CAGL0J08679g, CAGL0J09614g, CAGL0J09746g, CAGL0J11154g, CAGL0K00737g, CAGL0K01067g, CAGL0K01859g, CAGL0K04587g, CAGL0K04983g, CAGL0K07392g, CAGL0K09592g, CAGL0K10824g, CAGL0K10846g, PST2, CAGL0K12738g,
CAGL0L02799g, CAGL0L03025g, CAGL0L03047g, CAGL0L03806g, CAGL0L04026g, CAGL0L04950g, CAGL0L06314g, CAGL0L07810g, CAGL0L08448g, CAGL0L10384g, CAGL0L10846g, CAGL0L10890g, CAGL0L11638g, CAGL0M01430g, PDR12, CAGL0M11110g, CAGL0M13519g, CIR1, GRE3, HMT1, HPT1, HXT4/6/7, MATalpha1, MRP10, NOP8,
SOD1, YAP7, cytB

RNA-seq - wt vs TF mutant (indirect evidence; PMID 26347728). Strain CBS138. Condition: Control. Genes negatively regulated (42):
CAGL0A01408g, CAGL0B02233g, HAP1A, CAGL0B04169g, CAGL0D03960g, CAGL0D04180g, CAGL0E01265g, CAGL0F04499g, SET5, CAGL0G02497g, CAGL0G04279g, CAGL0G09757g, CAGL0H08712g, CAGL0I05082g, FTR1, CAGL0I08195g, CAGL0J00715g, HDA1, CAGL0J04554g, CAGL0J09108g, CAGL0K02365g, ATH1, CAGL0K06985g, GAT1, CAGL0K12386g,
CAGL0L01353g, CAGL0L01441g, CAGL0L05786g, CAGL0L09086g, CAGL0L09273g, CAGL0L10890g, HMG1, CAGL0M01166g, CAGL0M14047g, CYN1, EPA2, GLM6, HXT3, KNH1, SNF2, SWI4, TNR1
